Metabolic pathways in Corynebacterium striatum (part 1 of 3)
Subsystem of iCstrKCNa01FB23 (BioModels MODEL2304270005), a genome-scale metabolic model of Corynebacterium striatum. It holds 461 reactions and 356 genes.

1. 3-hydroxyacyl-[acyl-carrier-protein] dehydratase (n-C14:0), EC 4.2.1.59
   (R)-3-Hydroxytetradecanoyl-[acyl-carrier protein] + 582 H+ => H2O + Trans-Tetradec-2-enoyl-[acyl-carrier protein]  (cytosol)

2. Enoyl-[acyl-carrier-protein] reductase (NADH) (n-C14:0), EC 2.3.1.-
   NADH + Trans-Tetradec-2-enoyl-[acyl-carrier protein] => Myristoyl-ACP (n-C14:0ACP) + NAD+ + H+  (cytosol)

3. Fatty-acyl-ACP hydrolase, EC 3.1.2.14
   H2O + Myristoyl-ACP (n-C14:0ACP) => Acyl carrier protein + 580 H+ + Tetradecanoate (n-C14:0)  (cytosol)
   Genes: WP_086890757

4. Acetyl-CoA ACP transacylase, EC 2.3.1.86
   Acyl carrier protein + Acetyl-CoA <=> Acetyl-ACP + CoA  (cytosol)
   Genes: WP_086890757

5. Beta-ketoacyl-ACP synthase, EC 2.3.1.86
   Acetyl-ACP + Malonyl-[acyl-carrier protein] => Acyl carrier protein + Acetoacetyl-ACP + CO2 + 21 H+  (cytosol)

6. Malonyl-CoA-ACP transacylase, EC 2.3.1.86
   Acyl carrier protein + Malonyl-CoA + H+ <=> CoA + Malonyl-[acyl-carrier protein]  (cytosol)
   Genes: WP_086890757

7. HPA monooxygenase, EC 1.14.14.9
   H+ + NADH + O2 + 3 Hydroxyphenylacetic acid C8H8O3 => H2O + NAD+ + 3-4-Dihydroxyphenylacetate  (cytosol)
   Genes: WP_086891376

8. 3 4 dihydroxyphenylacetate 2 3 dioxygenase, EC 1.13.11.15
   O2 + 3-4-Dihydroxyphenylacetate => H+ + 2-Hydroxy-5-carboxymethylmuconate-Semialdehyde  (cytosol)

9. 4 carboxy 2 hydroxymuconate 6 semialdehyde dehydrogenase, EC 1.2.1.60
   H2O + NAD+ + 2-Hydroxy-5-carboxymethylmuconate-Semialdehyde => 2 H+ + NADH + 5-Carboxymethyl-2-hydroxymuconate  (cytosol)
   Genes: WP_086890501

10. 5 carboxymethyl 2 hydroxymuconate delta isomerase, EC 5.3.3.10
   5-Carboxymethyl-2-hydroxymuconate => 5-Carboxy-2-oxohept-3-enedioate  (cytosol)

11. 3-(3-hydroxy-phenyl)propionate hydroxylase, EC 1.14.13.127
   3-(3-hydroxy-phenyl)propionate + H+ + NADH + O2 => 3-(2,3-Dihydroxyphenyl)propanoate + H2O + NAD+  (cytosol)
   Genes: WP_086890497

12. 2,3-dihydroxypheylpropionate 1,2-dioxygenase, EC 1.13.11.16
   3-(2,3-Dihydroxyphenyl)propanoate + O2 => H+ + 2-Hydroxy-6-oxonona-2,4-diene-1,9-dioate  (cytosol)

13. 2-hydroxy-6-ketonona-2,4-dienedioic acid hydrolase, EC 3.7.1.14
   H2O + 2-Hydroxy-6-oxonona-2,4-diene-1,9-dioate => H+ + 2-Oxopent-4-enoate + Succinate  (cytosol)
   Genes: WP_086892223

14. 2-oxopent-4-enoate hydratase, EC 4.2.1.80
   H2O + 2-Oxopent-4-enoate => 4-Hydroxy-2-oxopentanoate  (cytosol)
   Genes: WP_086890503

15. HOPNTAL3, EC 4.1.3.39
   4-Hydroxy-2-oxopentanoate => Acetaldehyde + Pyruvate  (cytosol)

16. Aldehyde dehydrogenase (acetaldehyde, NAD), EC 1.2.1.5
   Acetaldehyde + H2O + NAD+ => Acetate + 2 H+ + NADH  (cytosol)
   Genes: WP_005529733 or WP_086890509

17. Acetate kinase, EC 2.7.2.15
   Acetate + ATP <=> Acetyl phosphate + ADP  (cytosol)
   Genes: WP_086890658 or WP_086890663

18. Acylphosphatase (2), EC 3.6.1.7
   Acetyl phosphate + H2O => Acetate + H+ + Phosphate  (cytosol)
   Genes: WP_086891120

19. Succinyl-CoA:acetate CoA transferase, EC 2.8.3.18
   Acetate + Succinyl-CoA <=> Acetyl-CoA + Succinate  (cytosol)
   Genes: WP_086890773

20. Acetyl-CoA C-acetyltransferase, EC 2.3.1.9
   2 Acetyl-CoA <=> Acetoacetyl-CoA + CoA  (cytosol)
   Genes: WP_086890533 or WP_086890755 or WP_086891914

21. 3-hydroxyacyl-CoA dehydrogenase (acetoacetyl-CoA), EC 1.1.1.35
   Acetoacetyl-CoA + H+ + NADH <=> (S)-3-Hydroxybutanoyl-CoA + NAD+  (cytosol)
   Genes: WP_049146698

22. 3-hydroxyacyl-CoA dehydratase (3-hydroxybutanoyl-CoA), EC 4.2.1.55
   (S)-3-Hydroxybutanoyl-CoA <=> Crotonoyl-CoA + H2O  (cytosol)
   Genes: WP_049146700 or WP_049146705 or WP_086890687

23. 3-ketoacyl-CoA thiolase, EC 2.3.1.9
   Acetoacetyl-CoA + CoA => 2 Acetyl-CoA  (cytosol)
   Genes: WP_086890755

24. Acetyl-CoA C-acyltransferase (butanoyl-CoA) (r), EC 2.3.1.9
   Acetyl-CoA + Butanoyl-CoA <=> 3-Oxohexanoyl-CoA + CoA  (cytosol)
   Genes: WP_086890755

25. 3-hydroxyacyl-CoA dehydrogenase (3-oxohexanoyl-CoA), EC 1.1.1.35
   3-Oxohexanoyl-CoA + H+ + NADH <=> (S)-3-Hydroxyhexanoyl-CoA + NAD+  (cytosol)
   Genes: WP_049146698 or WP_086891915

26. 3-hydroxyacyl-CoA dehydratase (3-hydroxyhexanoyl-CoA), EC 4.2.1.74
   (S)-3-Hydroxyhexanoyl-CoA <=> H2O + Trans-Hex-2-enoyl-CoA  (cytosol)
   Genes: WP_049146700 or WP_049146705

27. Acyl-CoA dehydrogenase (hexanoyl-CoA), EC 1.3.99.3
   FAD + Hexanoyl-CoA (n-C6:0CoA) <=> FADH2 + Trans-Hex-2-enoyl-CoA  (cytosol)

28. 3-ketoacyl-CoA thiolase, EC 2.3.1.9
   3-Oxohexanoyl-CoA + CoA => Acetyl-CoA + Butanoyl-CoA  (cytosol)
   Genes: WP_086890755

29. Acetyl-CoA C-acyltransferase (hexanoyl-CoA) (r), EC 2.3.1.9
   Acetyl-CoA + Hexanoyl-CoA (n-C6:0CoA) <=> 3-Oxooctanoyl-CoA + CoA  (cytosol)
   Genes: WP_086890755

30. 3-hydroxyacyl-CoA dehydrogenase (3-oxooctanoyl-CoA), EC 1.1.1.35
   3-Oxooctanoyl-CoA + H+ + NADH <=> (S)-3-Hydroxyoctanoyl-CoA + NAD+  (cytosol)
   Genes: WP_049146698 or WP_086891915

31. 3-hydroxyacyl-CoA dehydratase (3-hydroxyoctanoyl-CoA), EC 4.2.1.74
   (S)-3-Hydroxyoctanoyl-CoA <=> H2O + Trans-Oct-2-enoyl-CoA  (cytosol)
   Genes: WP_049146700 or WP_049146705

32. Acyl-CoA dehydrogenase (octanoyl-CoA), EC 1.3.99.3
   FAD + Octanoyl-CoA (n-C8:0CoA) <=> FADH2 + Trans-Oct-2-enoyl-CoA  (cytosol)

33. 3-ketoacyl-CoA thiolase, EC 2.3.1.9
   3-Oxooctanoyl-CoA + CoA => Acetyl-CoA + Hexanoyl-CoA (n-C6:0CoA)  (cytosol)
   Genes: WP_086890755

34. Acetyl-CoA C-acyltransferase (octanoyl-CoA) (r), EC 2.3.1.9
   Acetyl-CoA + Octanoyl-CoA (n-C8:0CoA) <=> 3-Oxodecanoyl-CoA + CoA  (cytosol)
   Genes: WP_086890755

35. 3-hydroxyacyl-CoA dehydrogenase (3-oxodecanoyl-CoA), EC 1.1.1.35
   3-Oxodecanoyl-CoA + H+ + NADH <=> (S)-3-Hydroxydecanoyl-CoA + NAD+  (cytosol)
   Genes: WP_049146698 or WP_086891915

36. 3-hydroxyacyl-CoA dehydratase (3-hydroxydecanoyl-CoA), EC 4.2.1.74
   (S)-3-Hydroxydecanoyl-CoA <=> Trans-Dec-2-enoyl-CoA + H2O  (cytosol)
   Genes: WP_049146700 or WP_049146705

37. 3-ketoacyl-CoA thiolase, EC 2.3.1.9
   3-Oxodecanoyl-CoA + CoA => Acetyl-CoA + Octanoyl-CoA (n-C8:0CoA)  (cytosol)
   Genes: WP_086890755

38. Acetyl-CoA C-acyltransferase (dodecanoyl-CoA) (r), EC 2.3.1.9
   Acetyl-CoA + Dodecanoyl-CoA (n-C12:0CoA) <=> 3-Oxotetradecanoyl-CoA + CoA  (cytosol)
   Genes: WP_086890755

39. 3-hydroxyacyl-CoA dehydrogenase (3-oxotetradecanoyl-CoA), EC 1.1.1.35
   3-Oxotetradecanoyl-CoA + H+ + NADH <=> (S)-3-Hydroxytetradecanoyl-CoA + NAD+  (cytosol)
   Genes: WP_049146698 or WP_086891915

40. 3-hydroxyacyl-CoA dehydratase (3-hydroxytetradecanoyl-CoA), EC 4.2.1.74
   (S)-3-Hydroxytetradecanoyl-CoA <=> H2O + Trans-Tetradec-2-enoyl-CoA  (cytosol)
   Genes: WP_049146700 or WP_049146705

41. Acyl-CoA dehydrogenase (tetradecanoyl-CoA), EC 1.3.99.3
   FAD + Tetradecanoyl-CoA (n-C14:0CoA) <=> FADH2 + Trans-Tetradec-2-enoyl-CoA  (cytosol)

42. 3-hydroxyacyl-CoA dehydrogenase (3-oxotetradecanoyl-CoA), EC 1.1.1.35
   (S)-3-Hydroxytetradecanoyl-CoA + NAD+ => 3-Oxotetradecanoyl-CoA + H+ + NADH  (cytosol)

43. 3-ketoacyl-CoA thiolase, EC 2.3.1.9
   3-Oxotetradecanoyl-CoA + CoA => Acetyl-CoA + Dodecanoyl-CoA (n-C12:0CoA)  (cytosol)
   Genes: WP_086890755

44. Acetyl-CoA C-acyltransferase (tetradecanoyl-CoA) (r), EC 2.3.1.9
   Acetyl-CoA + Tetradecanoyl-CoA (n-C14:0CoA) <=> 3-Oxohexadecanoyl-CoA + CoA  (cytosol)
   Genes: WP_086890755

45. 3-hydroxyacyl-CoA dehydrogenase (3-oxohexadecanoyl-CoA), EC 1.1.1.35
   3-Oxohexadecanoyl-CoA + H+ + NADH <=> (S)-3-Hydroxyhexadecanoyl-CoA + NAD+  (cytosol)
   Genes: WP_049146698 or WP_086891915

46. 3-hydroxyacyl-CoA dehydratase (3-hydroxyhexadecanoyl-CoA), EC 4.2.1.74
   (S)-3-Hydroxyhexadecanoyl-CoA <=> H2O + Trans-Hexadec-2-enoyl-CoA  (cytosol)
   Genes: WP_049146700 or WP_049146705

47. 3-ketoacyl-CoA thiolase, EC 2.3.1.9
   3-Oxohexadecanoyl-CoA + CoA => Acetyl-CoA + Tetradecanoyl-CoA (n-C14:0CoA)  (cytosol)
   Genes: WP_086890755

48. Acetyl-CoA carboxylase, EC 6.4.1.2
   Acetyl-CoA + ATP + Bicarbonate => ADP + H+ + Malonyl-CoA + Phosphate  (cytosol)
   Genes: WP_086890604 or WP_086891945

49. N-acetylglutamate synthase, EC 2.3.1.1
   Acetyl-CoA + L-Glutamate => N-Acetyl-L-glutamate + CoA + H+  (cytosol)
   Genes: WP_086891335

50. Acetylglutamate kinase, EC 2.7.2.8
   N-Acetyl-L-glutamate + ATP => N-Acetyl-L-glutamyl 5-phosphate + ADP  (cytosol)
   Genes: WP_086891336

51. N-acetyl-g-glutamyl-phosphate reductase, EC 1.2.1.38
   N-Acetyl-L-glutamate 5-semialdehyde + NADP+ + Phosphate <=> N-Acetyl-L-glutamyl 5-phosphate + H+ + NADPH  (cytosol)
   Genes: WP_086891334

52. Ornithine transacetylase, EC 2.3.1.35
   N2-Acetyl-L-ornithine + L-Glutamate <=> N-Acetyl-L-glutamate + Ornithine  (cytosol)
   Genes: WP_086891335 or WP_086891966

53. Ornithine carbamoyltransferase, EC 2.1.3.3
   Carbamoyl phosphate + Ornithine <=> L-Citrulline + H+ + Phosphate  (cytosol)
   Genes: WP_086891338

54. Argininosuccinate synthase, EC 6.3.4.5
   L-Aspartate + ATP + L-Citrulline => AMP + N(omega)-(L-Arginino)succinate + H+ + Diphosphate  (cytosol)
   Genes: WP_086891340

55. Argininosuccinate lyase, EC 4.3.2.1
   N(omega)-(L-Arginino)succinate <=> L-Arginine + Fumarate  (cytosol)
   Genes: WP_086891341

56. Arginase, EC 3.5.3.1
   L-Arginine + H2O => Ornithine + Urea  (cytosol)

57. Adenylsuccinate lyase, EC 4.3.2.2
   N6-(1,2-Dicarboxyethyl)-AMP <=> AMP + Fumarate  (cytosol)
   Genes: WP_086890748

58. Adenylosuccinate lyase, EC 4.3.2.2
   (S)-2-[5-Amino-1-(5-phospho-D-ribosyl)imidazole-4-carboxamido]succinate <=> 5-Amino-1-(5-Phospho-D-ribosyl)imidazole-4-carboxamide + Fumarate  (cytosol)
   Genes: WP_086890748

59. Phosphoribosylaminoimidazolecarboxamide formyltransferase, EC 2.1.2.3
   10-Formyltetrahydrofolate + 5-Amino-1-(5-Phospho-D-ribosyl)imidazole-4-carboxamide <=> 5-Formamido-1-(5-phospho-D-ribosyl)imidazole-4-carboxamide + 5,6,7,8-Tetrahydrofolate  (cytosol)
   Genes: WP_086891762

60. IMP cyclohydrolase, EC 3.5.4.10
   H2O + IMP <=> 5-Formamido-1-(5-phospho-D-ribosyl)imidazole-4-carboxamide  (cytosol)
   Genes: WP_086891762

61. Dihydrofolate reductase, EC 1.5.1.3
   7,8-Dihydrofolate + H+ + NADPH <=> NADP+ + 5,6,7,8-Tetrahydrofolate  (cytosol)
   Genes: WP_086891775

62. Formate-tetrahydrofolate ligase, EC 6.3.4.3
   ATP + Formate + 5,6,7,8-Tetrahydrofolate => 10-Formyltetrahydrofolate + ADP + Phosphate  (cytosol)
   Genes: WP_086891399

63. Phosphoribosylglycinamide formyltransferase, EC 2.1.2.2
   10-Formyltetrahydrofolate + N1-(5-Phospho-D-ribosyl)glycinamide <=> N2-Formyl-N1-(5-phospho-D-ribosyl)glycinamide + H+ + 5,6,7,8-Tetrahydrofolate  (cytosol)
   Genes: WP_086892453

64. Phosphoribosylformylglycinamidine synthase, EC 6.3.5.3
   ATP + N2-Formyl-N1-(5-phospho-D-ribosyl)glycinamide + L-Glutamine + H2O => ADP + 2-(Formamido)-N1-(5-phospho-D-ribosyl)acetamidine + L-Glutamate + H+ + Phosphate  (cytosol)
   Genes: WP_086890752

65. Phosphoribosylaminoimidazole synthase, EC 6.3.3.1
   ATP + 2-(Formamido)-N1-(5-phospho-D-ribosyl)acetamidine => ADP + 5-amino-1-(5-phospho-D-ribosyl)imidazole + H+ + Phosphate  (cytosol)
   Genes: WP_086890760

66. Phosphoribosylaminoimidazole carboxylase, EC 4.1.1.21
   5-amino-1-(5-phospho-D-ribosyl)imidazole + CO2 <=> 5-amino-1-(5-phospho-D-ribosyl)imidazole-4-carboxylate + 2 H+  (cytosol)
   Genes: WP_086891930 or (WP_086891858 and WP_086892476) or (WP_086891930 and WP_086892476)

67. Phosphoribosylaminoimidazolesuccinocarboxamide synthase, EC 6.3.2.6
   5-amino-1-(5-phospho-D-ribosyl)imidazole-4-carboxylate + L-Aspartate + ATP => (S)-2-[5-Amino-1-(5-phospho-D-ribosyl)imidazole-4-carboxamido]succinate + ADP + H+ + Phosphate  (cytosol)
   Genes: WP_086890749

68. Acetylornithine transaminase, EC 2.6.1.11
   N2-Acetyl-L-ornithine + 2-Oxoglutarate <=> N-Acetyl-L-glutamate 5-semialdehyde + L-Glutamate  (cytosol)
   Genes: WP_086891337

69. L-alanine transaminase, EC 2.6.1.2
   2-Oxoglutarate + L-Alanine <=> L-Glutamate + Pyruvate  (cytosol)
   Genes: WP_086891642

70. 5-aminopentanoate:2-oxoglutarate aminotransferase, EC 2.6.1.48
   2-Oxoglutarate + 5-Aminopentanoate <=> L-Glutamate + 5-Oxopentanoate  (cytosol)

71. Aspartate transaminase, EC 2.6.1.1
   2-Oxoglutarate + L-Aspartate <=> L-Glutamate + Oxaloacetate  (cytosol)
   Genes: WP_086890622 or WP_086891642 or WP_086891994

72. Dihydrofolate synthase, EC 6.3.2.17
   ATP + Dihydropteroate + L-Glutamate => ADP + 7,8-Dihydrofolate + H+ + Phosphate  (cytosol)
   Genes: WP_086890874

73. Glutamate 5-kinase, EC 2.7.2.11
   ATP + L-Glutamate => ADP + L-Glutamate 5-phosphate  (cytosol)
   Genes: WP_086890888

74. Glutamate-5-semialdehyde dehydrogenase, EC 1.2.1.41
   L-Glutamate 5-phosphate + H+ + NADPH => L-Glutamate 5-semialdehyde + NADP+ + Phosphate  (cytosol)
   Genes: WP_086890893

75. L-glutamate 5-semialdehyde dehydratase (spontaneous)
   L-Glutamate 5-semialdehyde => 1-Pyrroline-5-carboxylate + H+ + H2O  (cytosol)
   Genes: none (spontaneous)

76. 1-pyrroline-5-carboxylate dehydrogenase, EC 1.5.1.12
   1-Pyrroline-5-carboxylate + 2 H2O + NAD+ => L-Glutamate + H+ + NADH  (cytosol)
   Genes: WP_086890632

77. Glutamate racemase, EC 5.1.1.3
   D-Glutamate <=> L-Glutamate  (cytosol)
   Genes: WP_086890800

78. Glutamyl-tRNA synthetase, EC 6.1.1.24
   ATP + L-Glutamate + TRNA (Glu) => AMP + L-Glutamyl-tRNA(Glu) + Diphosphate  (cytosol)
   Genes: WP_086892506

79. Glutamyl-tRNA reductase, EC 1.2.1.70
   L-Glutamyl-tRNA(Glu) + H+ + NADPH => L-Glutamate 1-semialdehyde + NADP+ + TRNA (Glu)  (cytosol)
   Genes: WP_086892139

80. Glutamate-1-semialdehyde aminotransferase, EC 5.4.3.8
   L-Glutamate 1-semialdehyde <=> 5-Amino-4-oxopentanoate  (cytosol)
   Genes: WP_086892123

81. Porphobilinogen synthase, EC 4.2.1.24
   2 5-Amino-4-oxopentanoate => H+ + 2 H2O + Porphobilinogen  (cytosol)
   Genes: WP_086892136

82. Histidinol-phosphate transaminase, EC 2.6.1.9
   L-Glutamate + 3-(Imidazol-4-yl)-2-oxopropyl phosphate => 2-Oxoglutarate + L-Histidinol phosphate  (cytosol)
   Genes: WP_086890340 or WP_086891100

83. 4-aminobutyrate transaminase, EC 2.6.1.19
   4-Aminobutanoate + 2-Oxoglutarate => L-Glutamate + Succinic semialdehyde  (cytosol)
   Genes: WP_086891876

84. Isoleucine transaminase, EC 2.6.1.42
   2-Oxoglutarate + L-Isoleucine <=> (S)-3-Methyl-2-oxopentanoate + L-Glutamate  (cytosol)
   Genes: WP_086892372

85. Leucine transaminase, EC 2.6.1.67
   2-Oxoglutarate + L-Leucine <=> 4-Methyl-2-oxopentanoate + L-Glutamate  (cytosol)
   Genes: WP_086892372

86. O-Phospho-4-hydroxy-L-threonine:2-oxoglutarate aminotransferase, EC 2.6.1.52
   L-Glutamate + 2-Oxo-3-hydroxy-4-phosphobutanoate <=> 2-Oxoglutarate + O-Phospho-4-hydroxy-L-threonine  (cytosol)
   Genes: WP_086891783

87. Isocitrate dehydrogenase (NAD), EC 1.1.1.41
   Isocitrate + NAD+ <=> 2-Oxoglutarate + CO2 + NADH  (cytosol)

88. Isocitrate dehydrogenase (NADP), EC 1.1.1.42
   Isocitrate + NADP+ <=> 2-Oxoglutarate + CO2 + NADPH  (cytosol)
   Genes: WP_086891984

89. Phenylalanine transaminase, EC 2.6.1.9
   2-Oxoglutarate + L-Phenylalanine <=> L-Glutamate + Phenylpyruvate  (cytosol)
   Genes: WP_086891642

90. Phosphoserine transaminase, EC 2.6.1.52
   3-Phosphohydroxypyruvate + L-Glutamate => 2-Oxoglutarate + O-Phospho-L-serine  (cytosol)
   Genes: WP_086891783

91. Putrescine Transaminase, EC 2.6.1.82
   2-Oxoglutarate + Putrescine => 4-Aminobutanal + L-Glutamate  (cytosol)

92. 4-Aminobutyraldehyde:NAD+ oxidoreductase, EC 1.2.1.3
   4-Aminobutanal + H2O + NADP+ => 4-Aminobutanoate + 2 H+ + NADPH  (cytosol)
   Genes: WP_005529733

93. Succinyldiaminopimelate transaminase, EC 2.6.1.17
   2-Oxoglutarate + N-Succinyl-LL-2,6-diaminoheptanedioate <=> L-Glutamate + N-Succinyl-2-L-amino-6-oxoheptanedioate  (cytosol)
   Genes: WP_086891642 or WP_086891794

94. Tryptophan transaminase, EC 2.6.1.27
   2-Oxoglutarate + L-Tryptophan <=> L-Glutamate + Indolepyruvate  (cytosol)
   Genes: WP_086890915

95. Valine transaminase, EC 2.6.1.6
   2-Oxoglutarate + L-Valine <=> 3-Methyl-2-oxobutanoate + L-Glutamate  (cytosol)
   Genes: WP_086892372

96. 2-isopropylmalate synthase, EC 2.3.3.13
   3-Methyl-2-oxobutanoate + Acetyl-CoA + H2O => 3-Carboxy-3-hydroxy-4-methylpentanoate + CoA + H+  (cytosol)
   Genes: WP_086892252

97. 2-isopropylmalate hydratase, EC 4.2.1.33
   2-Isopropylmaleate + H2O <=> 3-Carboxy-3-hydroxy-4-methylpentanoate  (cytosol)
   Genes: WP_086891484 and WP_086891485

98. 3-methyl-2-oxobutanoate hydroxymethyltransferase, EC 2.1.2.11
   3-Methyl-2-oxobutanoate + H2O + 5,10-Methylenetetrahydrofolate => 2-Dehydropantoate + 5,6,7,8-Tetrahydrofolate  (cytosol)
   Genes: WP_086890872

99. 2-dehydropantoate 2-reductase, EC 1.1.1.169
   2-Dehydropantoate + H+ + NADPH => NADP+ + (R)-Pantoate  (cytosol)
   Genes: WP_086890707

100. Pantothenate synthase, EC 6.3.2.1
   Beta-Alanine + ATP + (R)-Pantoate => AMP + H+ + (R)-Pantothenate + Diphosphate  (cytosol)
   Genes: WP_086890706 or WP_086890871

101. Pantothenate kinase, EC 2.7.1.33
   ATP + (R)-Pantothenate => D-4'-Phosphopantothenate + ADP + H+  (cytosol)
   Genes: WP_086891689

102. Phosphopantothenate-cysteine ligase, EC 6.3.2.5
   D-4'-Phosphopantothenate + CTP + L-Cysteine => N-((R)-4-Phosphopantothenoyl)-L-cysteine + CMP + H+ + Diphosphate  (cytosol)
   Genes: WP_086892424

103. Phosphopantothenoylcysteine decarboxylase, EC 4.1.1.36
   N-((R)-4-Phosphopantothenoyl)-L-cysteine + H+ => CO2 + Pantetheine 4'-phosphate  (cytosol)
   Genes: WP_086892424

104. Pantetheine-phosphate adenylyltransferase, EC 2.7.7.3
   ATP + H+ + Pantetheine 4'-phosphate => Dephospho-CoA + Diphosphate  (cytosol)
   Genes: WP_086891472

105. Dephospho-CoA kinase, EC 2.7.1.24
   ATP + Dephospho-CoA => ADP + CoA + H+  (cytosol)
   Genes: WP_086891323

106. 4'-Phosphopantothenate:L-cysteine ligase, EC 6.3.2.5
   D-4'-Phosphopantothenate + ATP + L-Cysteine => N-((R)-4-Phosphopantothenoyl)-L-cysteine + AMP + H+ + Diphosphate  (cytosol)
   Genes: WP_086892424

107. Glycine hydroxymethyltransferase, reversible, EC 2.1.2.1
   L-Serine + 5,6,7,8-Tetrahydrofolate <=> Glycine + H2O + 5,10-Methylenetetrahydrofolate  (cytosol)
   Genes: WP_086891688

108. Glycine-cleavage complex, EC 1.4.4.2
   Glycine + H+ + Lipoylprotein S2X => CO2 + S Aminomethyldihydrolipoylprotein CH6NS2X  (cytosol)
   Genes: WP_086892371

109. Phosphoribosylglycinamide synthase, EC 6.3.4.13
   ATP + Glycine + 5-Phospho-beta-D-ribosylamine <=> ADP + N1-(5-Phospho-D-ribosyl)glycinamide + H+ + Phosphate  (cytosol)
   Genes: WP_086890747

110. GAR transformylase-T, EC 2.1.2.-
   ATP + Formate + N1-(5-Phospho-D-ribosyl)glycinamide => ADP + N2-Formyl-N1-(5-phospho-D-ribosyl)glycinamide + H+ + Phosphate  (cytosol)
   Genes: WP_086890658

111. Methylenetetrahydrofolate dehydrogenase (NADP), EC 1.5.1.5
   5,10-Methylenetetrahydrofolate + NADP+ <=> 5,10-Methenyltetrahydrofolate + NADPH  (cytosol)
   Genes: WP_086892001

112. Methenyltetrahydrofolate cyclohydrolase, EC 3.5.4.9
   H2O + 5,10-Methenyltetrahydrofolate <=> 10-Formyltetrahydrofolate + H+  (cytosol)
   Genes: WP_086891399 or WP_086892001

113. Methylenetetrahydrofolate dehydrogenase  NAD, EC 1.5.1.15
   5,10-Methylenetetrahydrofolate + NAD+ => 5,10-Methenyltetrahydrofolate + NADH  (cytosol)
   Genes: WP_086892001

114. 5 10 methylenetetrahydrofolatereductase  NADPH, EC 1.5.1.20
   H+ + 5,10-Methylenetetrahydrofolate + NADPH => 5-Methyltetrahydrofolate + NADP+  (cytosol)
   Genes: WP_086890449

115. Methionine synthase, EC 2.1.1.13
   5-Methyltetrahydrofolate + L-Homocysteine => L-Methionine + 5,6,7,8-Tetrahydrofolate  (cytosol)
   Genes: WP_086890448 or WP_086891084

116. Methionine adenosyltransferase, EC 2.5.1.6
   ATP + H2O + L-Methionine => S-Adenosyl-L-methionine + Phosphate + Diphosphate  (cytosol)
   Genes: WP_086891458

117. Adenosylmethionine decarboxylase, EC 4.1.1.50
   S-Adenosyl-L-methionine + H+ => S-Adenosylmethioninamine + CO2  (cytosol)

118. Spermidine synthase, EC 2.5.1.16
   S-Adenosylmethioninamine + Putrescine => 5-Methylthioadenosine + H+ + Spermidine  (cytosol)
   Genes: WP_086890336

119. Methylthioadenosine nucleosidase, EC 3.2.2.9
   5-Methylthioadenosine + H2O => 5-Methylthio-D-ribose + Adenine  (cytosol)
   Genes: WP_086890630

120. Adenine phosphoribosyltransferase, EC 2.4.2.8
   Adenine + 5-Phospho-alpha-D-ribose 1-diphosphate => AMP + Diphosphate  (cytosol)
   Genes: WP_086891286

121. Homocysteine S-methyltransferase, EC 2.1.1.10
   S-Adenosyl-L-methionine + L-Homocysteine => S-Adenosyl-L-homocysteine + H+ + L-Methionine  (cytosol)
   Genes: WP_086891913 or WP_086892137

122. S-adenosylhomocysteine nucleosidase, EC 3.2.2.9
   S-Adenosyl-L-homocysteine + H2O => Adenine + S-Ribosyl-L-homocysteine  (cytosol)
   Genes: WP_086890630

123. S-ribosylhomocysteine cleavage enzyme, EC 4.4.1.21
   S-Ribosyl-L-homocysteine => 4,5-dihydroxy-2,3-pentanedione + L-Homocysteine  (cytosol)
   Genes: WP_061920295

124. METS, EC 2.1.1.13
   5-Methyltetrahydrofolate + L-Homocysteine => L-Methionine + 5,6,7,8-Tetrahydrofolate  (cytosol)
   Genes: WP_086890448 or WP_086891084

125. Uroporphyrinogen methyltransferase, EC 2.1.1.107
   2 S-Adenosyl-L-methionine + Uroporphyrinogen III => 2 S-Adenosyl-L-homocysteine + Dihydrosirohydrochlorin + H+  (cytosol)
   Genes: WP_086892467

126. Sirohydrochlorin dehydrogenase (NAD), EC 1.3.1.76
   Dihydrosirohydrochlorin + NAD+ => H+ + NADH + Sirohydrochlorin  (cytosol)
   Genes: WP_086892467

127. Sirohydrochlorin ferrochelatase, EC 4.99.1.4
   Fe2+ + Sirohydrochlorin => 3 H+ + Siroheme  (cytosol)
   Genes: WP_086892467

128. Thymidylate synthase, EC 2.1.1.45
   DUMP + 5,10-Methylenetetrahydrofolate => 7,8-Dihydrofolate + DTMP  (cytosol)
   Genes: WP_086891189 or WP_086891774

129. DTMP kinase, EC 2.7.4.9
   ATP + DTMP <=> ADP + DTDP  (cytosol)
   Genes: WP_086891850

130. Nucleoside-diphosphate kinase (ATP:dTDP), EC 2.7.4.6
   ATP + DTDP <=> ADP + DTTP  (cytosol)
   Genes: WP_034657564

131. Glucose-1-phosphate thymidylyltransferase, EC 2.7.7.24
   DTTP + D-Glucose 1-phosphate + H+ => DTDPglucose + Diphosphate  (cytosol)
   Genes: WP_086892194

132. DTDPglucose 4,6-dehydratase, EC 4.2.1.46
   DTDPglucose => DTDP-4-dehydro-6-deoxy-D-glucose + H2O  (cytosol)
   Genes: WP_086890349 or WP_086892192

133. DTDP-4-dehydrorhamnose 3,5-epimerase, EC 5.1.3.13
   DTDP-4-dehydro-6-deoxy-D-glucose => DTDP-4-dehydro-6-deoxy-L-mannose  (cytosol)

134. DTDP-4-dehydrorhamnose reductase, EC 1.1.1.133
   DTDP-4-dehydro-6-deoxy-L-mannose + H+ + NADPH => DTDP-L-rhamnose + NADP+  (cytosol)
   Genes: WP_086892193

135. DTDP-4-dehydrorhamnose reductase, EC 1.1.1.133
   DTDP-L-rhamnose + NADP+ <=> DTDP-4-dehydro-6-deoxy-L-mannose + H+ + NADPH  (cytosol)
   Genes: WP_086892193

136. 5'-nucleotidase (dTMP), EC 3.1.3.89
   DTMP + H2O => Phosphate + Thymidine  (cytosol)
   Genes: WP_086890447

137. Thymidine kinase (ATP:thymidine), EC 2.7.1.21
   ATP + Thymidine => ADP + DTMP + H+  (cytosol)

138. Indole 3 pyruvate decarboxylase, EC 4.1.1.74
   H+ + Indolepyruvate <=> CO2 + Indole 3 acetaldehyde  (cytosol)
   Genes: WP_086890339 or WP_086890903

139. Aldehyde dehydrogenase (indole-3-acetaldehyde, NAD), EC 1.2.1.3
   H2O + NAD+ + Indole 3 acetaldehyde => 2 H+ + NADH + Indole 3 acetate  (cytosol)

140. Phosphoserine phosphatase (L-serine), EC 3.1.3.3
   H2O + O-Phospho-L-serine => Phosphate + L-Serine  (cytosol)
   Genes: WP_005531569 or WP_086892141 or WP_086892350

141. Serine O-acetyltransferase, EC 2.3.1.30
   Acetyl-CoA + L-Serine <=> O-Acetyl-L-serine + CoA  (cytosol)
   Genes: WP_086890779 or WP_086891425

142. Cysteine synthase, EC 2.5.1.65
   O-Acetyl-L-serine + Hydrogen sulfide => Acetate + L-Cysteine  (cytosol)
   Genes: WP_086890780

143. Metb1, EC 2.5.1.48
   L-Cysteine + O Acetyl L homoserine => Acetate + L-Cystathionine + H+  (cytosol)

144. Serine-pyruvate aminotransferase, EC 2.6.1.51
   Pyruvate + L-Serine <=> L-Alanine + Hydroxypyruvate  (cytosol)

145. Alanine racemase, EC 5.1.1.1
   L-Alanine <=> D-Alanine  (cytosol)
   Genes: WP_086892045

146. D-alanine-D-alanine ligase (reversible), EC 6.3.2.4
   2 D-Alanine + ATP <=> ADP + D-Alanyl-D-alanine + H+ + Phosphate  (cytosol)
   Genes: WP_086891064 or WP_086891480

147. UDP-N-acetylmuramoyl-L-alanyl-D-glutamyl-meso-2,6-diaminopimeloyl-D-alanyl-D-alanine synthetase, EC 6.3.2.10
   D-Alanyl-D-alanine + ATP + UDP-N-acetylmuramoyl-L-alanyl-D-gamma-glutamyl-meso-2,6-diaminopimelate => ADP + H+ + Phosphate + UDP-N-acetylmuramoyl-L-alanyl-D-glutamyl-meso-2,6-diaminopimeloyl-D-alanyl-D-alanine  (cytosol)
   Genes: WP_086891058

148. UDP-N-acetylmuramoyl-L-alanine synthetase, EC 6.3.2.8
   L-Alanine + ATP + UDP-N-acetylmuramate => ADP + H+ + Phosphate + UDP-N-acetylmuramoyl-L-alanine  (cytosol)
   Genes: WP_086891063